Lrfn1 (MGI:MGI:2136810)
Organism: Mus musculus
Type: Gene Ontology causal activity model

Annotated activities:
- Lrfn1 has protein binding; input Dlg4 [physical interaction: PMID 16828986]
Other statements:
- Lrfn1 (located in cell surface) [direct assay: PMID 16828986]